Organism: Escherichia coli O17:K52:H18 (strain UMN026 / ExPEC)

Sub-pathway: L-asparagine from L-aspartate (ammonia route)
Step 1 of 1: Aspartate--ammonia ligase, gene asnA (ECUMN_4274), UniProt B7NF60, EC 6.3.1.1
  L-aspartate + NH4(+) + ATP = L-asparagine + AMP + diphosphate + H(+) [RHEA:11372]
  Location: Cytoplasm
  Evidence for the pathway: by sequence model

Pathway: L-asparagine biosynthesis (amino-acid biosynthesis) in Escherichia coli O17:K52:H18 (strain UMN026 / ExPEC).
